ADORA1-DRD1 complex
Homo sapiens, CORUM

The A1R/D1R heteromerization may be one molecular basis for the demonstrated antagonistic modulation of A1R of D1R receptor signaling in the brain. The persistence of A1R/D1R heteromerization seems to be essential for the blockade of A1R agonist-induced A1R/D1R coclustering and for the desensitization of the D1R agonist-induced cAMP accumulation seen on combined pretreatment with D1R and A1R agonists, which indicates a potential role of A1R/D1R heteromers also in desensitization mechanisms and receptor trafficking (PMID: 10890919).

Synonyms: Adenosine A1 receptor - dopamine D1 receptor complex
Functions: G protein-coupled adenosine receptor signaling pathway; G protein-coupled receptor signaling pathway; G protein-coupled dopamine receptor signaling pathway; G protein-coupled purinergic nucleotide receptor signaling pathway; regulation of cAMP-mediated signaling; regulation of dopamine receptor signaling pathway
Cell line: mouse fibroblast Ltk(-) transfected with human A(1)R and D(1)R cDNAs
Purification: coimmunoprecipitation
Reference: PMID 10890919

Subunits (2):
- ADORA1 (adenosine A1 receptor): Adenosine receptor A1
- DRD1 (dopamine receptor D1): D(1A) dopamine receptor
